Organism: Baumannia cicadellinicola subsp. Homalodisca coagulata

Sub-pathway: pyridoxine 5'-phosphate from D-erythrose 4-phosphate
Step 2 of 5: Erythronate-4-phosphate dehydrogenase, gene pdxB (BCI_0363), UniProt Q1LTA7, EC 1.1.1.290
  4-phospho-D-erythronate + NAD(+) = (R)-3-hydroxy-2-oxo-4-phosphooxybutanoate + NADH + H(+) [RHEA:18829]
  Location: Cytoplasm
  Evidence for the pathway: by sequence model
Step 3 of 5: Phosphoserine aminotransferase, gene serC (BCI_0252), UniProt Q1LTL2, EC 2.6.1.52
  O-phospho-L-serine + 2-oxoglutarate = 3-phosphooxypyruvate + L-glutamate [RHEA:14329]
  4-(phosphooxy)-L-threonine + 2-oxoglutarate = (R)-3-hydroxy-2-oxo-4-phosphooxybutanoate + L-glutamate [RHEA:16573]
  Cofactors: pyridoxal 5'-phosphate
  Location: Cytoplasm
  Evidence for the pathway: by sequence model

Pathway: pyridoxine 5'-phosphate biosynthesis (cofactor biosynthesis) in Baumannia cicadellinicola subsp. Homalodisca coagulata.
